Subunit: TSC2
Organism: Homo sapiens

Complexes listed under this subunit:
1. TSC2 x2, WDR45B, TSC1 x2, TBC1D7 [PDB; PDB:9ce3]
2. TSC2-DVL complex: DVL1, TSC2 [CORUM; PMID 15972957]
3. TSC2-HERC1 complex: TSC2, HERC1 [CORUM; PMID 16464865]
4. GAL3p/GAL80p complex: TSC2, GALK2 [Compleat; PMID 11964151]
5. TSC1-TSC2 complex: NEFL, TSC2, TSC1 [Compleat; PMID 9580671, 12226091]
6. TSC: TSC2, TSC1 [CORUM, Compleat, KEGG-MEDICUS, SIGNOR, SPIKE; PMID 15972957, 14651849]
7. TSC complex: TSC2 x2, TSC1 x2, TBC1D7 [CORUM, ComplexPortal, KEGG-MEDICUS, PDB, hu.MAP2; PMID 14755292, 22795129, 24529379, 33436626, 24714658; PDB:7dl2]